Gepirone hydrochloride (USAN)
KEGG drug D04314
Also called: Exxua (TN)

## Properties
- Formula: C19H29N5O2. HCl
- Exact mass: 395.2088
- Mol weight: 395.93

## Efficacy
- Tranquilizer, Serotonin 5-HT1A receptor agonist

## Diseases
- Major depressive disorder

## Targets
- HTR1A

## Pathways of the targets
- Neuroactive ligand-receptor interaction (hsa04080)
- Serotonergic synapse (hsa04726)

## Metabolism
- Enzyme: CYP3A4

## Class
- Neuropsychiatric agent
- DG01483  5-HT1A-receptor agonist
- Metabolizing enzyme substrate
- DG01633  CYP3A/CYP3A4 substrate
- DG02913  CYP3A4 substrate

## Classification
- Anatomical Therapeutic Chemical (ATC) classification > N NERVOUS SYSTEM > N06 PSYCHOANALEPTICS > N06A ANTIDEPRESSANTS > N06AX Other antidepressants > N06AX19 Gepirone
- Drug groups > Neuropsychiatric agent > DG01483  5-HT1A-receptor agonist
- Drug groups > Metabolizing enzyme substrate > DG01633  CYP3A/CYP3A4 substrate > DG02913  CYP3A4 substrate
- Target-based classification of drugs > G Protein-coupled receptors > Rhodopsin family > Serotonin > HTR1A
- New drug approvals in the USA [br08319.html] > New molecular entities and new therapeutic biological products
- New drug approvals in the USA, Europe and Japan [br08328.html] > Approval dates by FDA, EMA and PMDA
- Drug metabolizing enzymes and transporters [br08309.html] > Drug metabolizing enzymes

## Comment
- Buspirone derivative
- ATC code: N06AX19
- Product: D04314<US>

## Cross-references
- CAS: 83928-66-9
- PubChem: 47206241
- ChEBI: 229646
- LigandBox: D04314
